Pathway figure: H2S-related pathomechanisms of diabetic endothelial dysfunction
Paper: The role of H2S bioavailability in endothelial dysfunction. Rui Wang, et al. Trends Pharmacol Sci. ;36(9):568-578. PMC4562801, F3
Automatic matches of the figure's words to Homo sapiens gene names (unchecked): SLC2A1, PARP3, PARP2, PRKCD, PRKCB, PARP14, PRKCE, PRKCG, PRKCH, PARP11, PARP12, PARP8, TNKS2, PARP9, PARP1, PARP4, PARP15, TIPARP, PRKCA, PRKCI, PARP16, PARP6, PARP10, PRKCQ, PRKCZ, TNKS, PRKD3

Caption: H2S-related pathomechanisms of diabetic endothelial dysfunction. Left side: Vascular production of H2S in normal blood vessels is largely due to the physiological activity of CSE and MST. Right side: When endothelial cells are placed in elevated extracellular glucose, they respond with increased ROS production (from the mitochondrial electron transport chain, and other sources, not shown). The increased ROS inhibits the MST pathway and (directly and indirectly) enhances the consumption of H2S, leading to a H2S-deficient cellular state. This, in turn, creates additional mitochondrial dysfunction, which produces additional ROS in a positive feedback cycle. DHLA, dihydrolipoic acid; AGE, advanved glycation endproducts; PKC, protein kinase C; PARP, poly(ADP-ribose) polymerase; 3-MP, 3-mercaptopyruvate; ROS, reactive oxygen species; RNS, reactive nitrogen species.
